Candidate Homo sapiens genes, from OCR of the figure and alias matching: AKT1, AKT2, AKT3, MTOR, IGKV3-20, IGKV1-17, IGKV6-21, GPA33, IGKV2-18, IGKV2-19, IGKV1-22, BECN1

Caption: Schematic diagram of walnut peptide regulating autophagy through the Akt/mTOR signaling pathway. The walnut peptide regulates Akt/mTOR signaling pathway by increasing the p-Akt level and reducing the p-mTOR level, thus increasing the expression levels of LC3-II/LC3-I and Beclin-1 and decreasing p62 expression level; this reduces neuronal apoptosis and triggers neuronal autophagy. In addition, these peptides promote fusion with lysosomes to form autophagic lysosomes and accelerate ROS removal by increasing the levels of LAMP1, LAMP2, and cathepsin D.
Paper: Research Progress on the Preparation and Function of Antioxidant Peptides from Walnuts. Yuxi Hu, et al. Int J Mol Sci. 2023 Oct;24(19). PMC10573205, F3
Pathway figure: Walnut peptide regulating autophagy through the Akt/mTOR signaling pathway
